4-[(2-hydroxyethoxy)carbonyl]benzoate acylhydrolase
KEGG reaction R11541

[Equation]
4-(2-Hydroxyethoxycarbonyl)benzoate + H2O <=> Terephthalate + Ethylene glycol

[Compounds]
- H2O (C00001, H2O)
- Ethylene glycol (C01380, C2H6O2)
- Terephthalate (C06337, C8H6O4)
- 4-(2-Hydroxyethoxycarbonyl)benzoate (C21450, C10H10O5)

[Substrate-product pairs]
- Terephthalate / 4-(2-Hydroxyethoxycarbonyl)benzoate (RC00020)
- Ethylene glycol / 4-(2-Hydroxyethoxycarbonyl)benzoate (RC00041)

[Pathways]
- Polycyclic aromatic hydrocarbon degradation (map00624)
- Metabolic pathways (map01100)
- Microbial metabolism in diverse environments (map01120)

[Enzymes]
- mono(ethylene terephthalate) hydrolase (EC 3.1.1.102)

[Orthologs]
- mono(ethylene terephthalate) hydrolase (K21105)
